Myocardial Damage Due to Hyperlipidemia: A Review of Recent Studies
Mechanisms of Myocardial Damage Due to Hyperlipidemia: A Review of Recent Studies. Zhiqi Zhang, et al. Med Sci Monit. 2022;28:e937051-1-e937051-9. PMC9487343, F1

Pathway diagram of hyperlipidemia leading to inflammatory response and oxidative stress. LDL – low density lipoprotein; FFA – free fatty acid; ROS – reactive oxygen species; SRC – tyrosine-protein kinase Src; RAS – GTPase HRas; ERK – mitogen-activated protein kinase; P38 – P38 mitogen-activated protein kinase; VAV – guanine nucleotide exchange factor VAV; Rac – Ras-related C3 botulinum toxin substrate; Lyn – tyrosine-proteon kinase Lyn; TXN – thierodexin; GSH – glutathione; oxLDL – oxidized low density lipoprotein; LOX-1 – lectin-like oxidized low-density lipoprotein receptor-1; RAGE – advanced glycation end product receptor; CD36 – CD36 antigen; LDLR – LDL receptor; PPARs – peroxisome proliferators-activated receptors; HO-1 – heme oxygenate-1; NQO-1 – quinine oxidoreductase 1; NF-κB – nuclear factor-κB; Nrf2 – nuclear factor erythroid 2-related factor 2; TNF-α – tumour necrosis factor alpha; IL – interleukin.
